MNXR156056: Enoyl-CoA hydratase (14:2(2E,5Z))

Reaction: 3-hydroxy-(5Z)-tetradecenoyl-CoA = (2E,5Z)-tetradecadienoyl-CoA + H2O
Not balanced or not checked.
Compounds:
- 3-hydroxy-(5Z)-tetradecenoyl-CoA (MNXM1091839; biggM:3htd5coa)
- (2E,5Z)-tetradecadienoyl-CoA (MNXM1094252; biggM:td25coa)
- H2O (WATER; mnx:WATER), H2O, charge 0, SMILES [H]O[H]

The same reaction in each source database:
- BiGG ECH142_2E5Z_m (Enoyl-CoA hydratase (14:2(2E,5Z))): 3-hydroxy-(5Z)-tetradecenoyl-CoA = H2O H2O + (2E,5Z)-tetradecadienoyl-CoA
